MNXR195813: 4-hydroxymuconic-semialdehyde:NAD+ oxidoreductase

Reaction: NADH + maleylacetate + 2 H(+) = cis,trans-4-hydroxymuconate semialdehyde + NAD(+) + H2O
Mass and charge balanced.
Compounds:
- NADH (MNXM10; chebi:57945), C21H27N7O14P2, charge -2, SMILES NC(=O)C1=CN([C@@H]2O[C@H](COP(=O)([O-])OP(=O)([O-])OC[C@H]3O[C@@H](N4C=NC5=C4N=CN=C5N)[C@H](O)[C@@H]3O)[C@@H](O)[C@H]2O)C=CC1
- maleylacetate (MNXM1363849; chebi:16468), C6H4O5, charge -2, SMILES O=C([O-])/C=C\C(=O)CC(=O)[O-]
- H(+) (MNXM1; mnx:PROTON), H, charge 1, SMILES [H+]
- cis,trans-4-hydroxymuconate semialdehyde (MNXM1368987; chebi:58434), C6H5O4, charge -1, SMILES O=C/C=C(O)\C=C/C(=O)[O-]
- NAD(+) (MNXM8; chebi:57540), C21H26N7O14P2, charge -1, SMILES NC(=O)C1=CC=C[N+]([C@@H]2O[C@H](COP(=O)([O-])OP(=O)([O-])OC[C@H]3O[C@@H](N4C=NC5=C4N=CN=C5N)[C@H](O)[C@@H]3O)[C@@H](O)[C@H]2O)=C1
- H2O (WATER; mnx:WATER), H2O, charge 0, SMILES [H]O[H]
EC numbers: 1.2.1.61 (4-hydroxymuconic-semialdehyde dehydrogenase)

The same reaction in each source database:
- KEGG R05236 (4-hydroxymuconic-semialdehyde:NAD+ oxidoreductase): cis,cis-4-Hydroxymuconic semialdehyde + NAD+ + H2O <=> 2-Maleylacetate + NADH + H+
- MetaCyc 1.2.1.61-RXN: (2Z,4E)-4-hydroxy-6-oxohexa-2,4-dienoate + NAD+ + H2O => 2-maleylacetate + NADH + 2 H+
- Rhea 22420: cis,trans-4-hydroxymuconate semialdehyde + NAD(+) + H2O = maleylacetate + NADH + 2 H(+)
